A biosynthetic gene cluster
Organism: Streptomyces sp. (NCBI taxon 1931)
Biosynthetic class: PKS
Locus: MH817137.1, positions 11091-36420. Evidence linking the locus to the compound: Heterologous expression
Annotation: completeness unknown, quality questionable.

Genes, in cluster order
AYM48691.1 (182 aa, - strand): T14. predicted role: biosynthetic, additional
AYM48692.1 (271 aa, - strand): T13. domain order Aminotran_4
AYM48693.1 (491 aa, - strand): T12. predicted role: biosynthetic, additional; domain order AMP-binding
AYM48694.1 (709 aa, - strand): T11. predicted role: biosynthetic, additional
AYM48695.1 (413 aa, - strand): T10
AYM48696.1 (611 aa, + strand): T9. predicted role: biosynthetic, additional; domains GATase_7, Asn_synthase
AYM48697.1 (233 aa, + strand): T8
AYM48698.1 (313 aa, + strand): T7. predicted role: biosynthetic, additional; domains AurF
AYM48699.1 (191 aa, + strand): T6
AYM48700.1 (357 aa, + strand): T5. predicted role: regulatory
AYM48701.1 (126 aa, - strand): T4. predicted role: regulatory
AYM48702.1 (1485 aa, - strand): type I polyketide synthetase. predicted role: biosynthetic, additional; domain order PKS_AT - PKS_DH - PKS_KR - ACP - Thioesterase
AYM48703.1 (361 aa, - strand): type I polyketide synthetase. predicted role: biosynthetic, additional; domain order PKS_Docking_Nterm - PKS_KS(Modular-KS)
AYM48704.1 (1228 aa, - strand): type I polyketide synthetase. predicted role: biosynthetic, additional; domain order PKS_AT - PKS_DH - PKS_KR - ACP - PKS_Docking_Cterm
AYM48705.1 (766 aa, - strand): type I polyketide synthetase. predicted role: biosynthetic, additional; domain order ACP - PKS_KS(Modular-KS)

References: PMID 32355936, doi:10.1039/d0ob00617c

This cluster makes trichostatin RK (MIBiG BGC0002364).

Compounds
trichostatin RK: SMILES CC(/C=C(\C)/C=C/C(=O)NC)C(=O)C1=CC=C(C=C1)N(C)C; database ids npatlas:NPA001835